GPATCH8 (G patch domain containing 8)
Signalling relations curated in SPIKE. Organism: Homo sapiens.

- Upstream: ATM regulates (effect not stated) GPATCH8 by phosphorylation [Matsuoka 2007, PMID 17525332]
- Interacts with: RNPS1 (Y2H) [PMID 17145710]; ATXN1 (Y2H) [PMID 16713569, 17145710]